Organism: Bos taurus
Type: enzyme
General function: Nucleotide transport and metabolism

## Associated metabolites
Pyrophosphate; ADP; Triphosphate

Protein: Nucleoside diphosphate kinase (gene NME3, UniProt A5PK70, BMDBP01127)